Converging Pathways in Lifespan Regulation
Converging Pathways in Lifespan Regulation. Sri Devi Narasimhan, et al. Curr Biol. ;19(15):R657-R666. PMC3109866, Figure 3

Mitochondria are known to signal to the nucleus by at least two mechanisms: one is the retrograde signaling pathway (RTG) that involves LST8 and possibly TOR; the other uses reactive oxygen species and signals through the JNK–FOXO pathway. AMPK also receives input from mitochondria and is yet another protein involved in the mitochondrial control of lifespan.
